Nectin adhesion pathway
Source: NCI Pathway Interaction Database, through Pathway Commons. Organism: Homo sapiens.
Genes (30): AFDN, CDC42, CDH1, CLDN1, CRK, CTNNA1, CTNNB1, F11R, FARP2, IQGAP1, ITGAV, ITGB3, NECTIN1, NECTIN2, NECTIN3, PDGFB, PDGFRB, PIK3CA, PIK3R1, PIP5K1C, PTK2, PTPRM, PVR, RAC1, RAP1A, RAP1B, RAPGEF1, SRC, TLN1, VAV2
Small molecules (2): Ca ++; GTP
These relations were computed from reaction records, so a cited paper may support only one of the underlying steps.

Binary relations derived from the pathway's reactions:
- Ca ++ affects SRC [PMID 12719447, 15556934, 16128743, 16170364, 17553930].
- GTP affects FARP2 [PMID 12694536, 15277544, 15504743]; VAV2 [PMID 15485841, 18422604].
- AFDN changes the state of CDH1, CTNNA1, CTNNB1 [PMID 10629228, 10974003, 12427869, 15857834]; CLDN1, F11R [PMID 12400007, 18547333]; PIK3CA, PIK3R1 [PMID 18505795]; PTPRM [PMID 17965016].
- CDC42 changes the state of VAV2 [PMID 15485841].
- CRK changes the state of RAPGEF1 [PMID 10976102, 15254236, 15504743, 16170364, 18422604].
- FARP2 changes the state of CDC42 [PMID 1429634, 1439791, 1956381, 8798610, 8969170, 10523665 and 45 more].
- ITGB3 changes the state of PTK2 [PMID 7510708, 7527052, 8634433, 9182576, 10196194, 10807867 and 10 more].
- Each of NECTIN1, NECTIN2 changes the state of CDH1, CTNNA1, CTNNB1 [PMID 10974003].
- NECTIN3 changes the state of CLDN1, F11R [PMID 12400007, 18547333]; PIK3CA, PIK3R1 [PMID 18505795]; PTPRM [PMID 17965016].
- Each of PDGFB, PDGFRB changes the state of PIK3CA [PMID 1652056, 7637810, 7982920, 8052307, 8086421, 8090789 and 32 more]; PIK3R1 [PMID 7637810, 8086421, 8090789, 8382774, 9637919, 9722546 and 6 more].
- PIP5K1C changes the state of TLN1 [PMID 8632828, 10556088, 12925709, 17965016, 18772438, 19561074 and 2 more].
- Each of RAP1A, RAP1B changes the state of CDC42 [PMID 15254236, 15504743]; FARP2 [PMID 12694536, 15277544, 15504743].
- RAPGEF1 changes the state of RAP1A [PMID 9560161, 10657627, 10753869, 10976102, 11114738, 11124936 and 21 more]; RAP1B [PMID 10657627, 10753869, 10976102, 11114738, 11278445, 11466412 and 19 more].
- SRC changes the state of CRK [PMID 15504743, 16170364]; VAV2 [PMID 1374684, 1381348, 1652056, 2466336, 2833705, 7543144 and 164 more].
- TLN1 changes the state of PTK2 [PMID 11476890, 16679515, 16919435].
- VAV2 changes the state of RAC1 [PMID 7479768, 7627555, 7721814, 7753201, 7980444, 8276860 and 234 more].
- Each of AFDN, NECTIN3 controls phosphorylation of PTK2 [PMID 16679515]; SRC [PMID 15556934, 16128743, 16170364, 17553930].
- Each of CDH1, CTNNB1 controls phosphorylation of SRC [PMID 8672527, 11836526, 12134161, 15556934, 16128743, 16170364 and 3 more].
- Each of CTNNA1, PVR controls phosphorylation of SRC [PMID 15556934, 16128743, 16170364, 17553930].
- Each of ITGAV, ITGB3 controls phosphorylation of PTK2 [PMID 7510708, 7527052, 8634433, 9182576, 10196194, 10807867 and 4 more].
- Each of NECTIN1, TLN1 controls phosphorylation of PTK2 [PMID 16679515].
- PTK2 controls phosphorylation of SRC [PMID 15277544, 15485841, 16679515].
- PTPRM controls phosphorylation of PIP5K1C [PMID 17965016].
- SRC controls phosphorylation of FARP2 [PMID 15277544]; VAV2 [PMID 8986718, 9099726, 9620684, 9822605, 10395673, 11007481 and 5 more].
- Each of AFDN, NECTIN1, NECTIN2 controls transport of CDH1, CTNNA1, CTNNB1 [PMID 10974003].
- PIP5K1C controls transport of TLN1 [PMID 17965016].
- PTK2 controls transport of SRC [PMID 15277544, 15485841, 16679515].
- SRC controls transport of FARP2 [PMID 15277544].
- Found in complexes with one another: AFDN, NECTIN1, NECTIN3.
- Found in complexes with one another: AFDN, NECTIN2, NECTIN3.
- Found in complexes with one another: AFDN, NECTIN3, PVR.
- Found in complexes with one another: AFDN, RAP1A.
- Found in complexes with one another: AFDN, RAP1B.
- Found in complexes with one another: CDH1, CTNNA1, CTNNB1 [PMID 11113628, 14718571, 14993280, 16038619, 16184169, 26701804].
- Found in complexes with one another: CDC42, IQGAP1 [PMID 15572129].
- Found in complexes with one another: IQGAP1, RAC1 [PMID 15572129].
- Found in complexes with one another: ITGAV, ITGB3, TLN1 [PMID 2478219, 7532190, 7691831, 8663236, 8798654, 9256478 and 18 more].
- Found in complexes with one another: CLDN1, F11R.
- Found in complexes with one another: PDGFB, PDGFRB [PMID 7679113, 11331882, 14681455, 15207811, 18483217].
- Found in complexes with one another: PIK3CA, PIK3R1 [PMID 10372961, 10508235, 11114738, 13678960, 14681455, 15689573 and 7 more].